MNXR160035: Long O-antigen consisting of 25 repeat units group O:56 to lipopolysaccharide ligase

Reaction: Periplasmic lipopolysaccharide group O:56 with a long O antigen polysaccharide + undecaprenyl diphosphate = Periplasmic O antigen group O:56 polysaccharide with a long chain length (25 repeat units + Core oligosaccharide lipid A
Not balanced or not checked.

The same reaction in each source database:
- BiGG OA56LL (Long O-antigen consisting of 25 repeat units group O:56 to lipopolysaccharide ligase): H+ + Undecaprenyl diphosphate + Periplasmic lipopolysaccharide group O:56 with a long O antigen polysaccharide = Core oligosaccharide lipid A + Periplasmic O antigen group O:56 polysaccharide with a long chain length (25 repeat units
